N-methylpyrrolidone degradation (MetaCyc pathway; reactions matched in BKMS-react)

1. N-methylpyrrolidone + ATP + H2O = 4-methylaminobutanoate + ADP + phosphate + H+
   enzyme:  (EC 3.5.2)
   note: natural substrates
   ids: MetaCyc RXN-19382
2. 4-methylaminobutanoate + O2 + H2O = succinate semialdehyde + methylamine + H2O2
   enzyme: 4-methylaminobutanoate oxidase (methylamine-forming) (EC 1.5.3.21)
   note: natural substrates
   ids: MetaCyc RXN-13065; BRENDA BR50154
3. succinate semialdehyde + NAD+ + H2O = succinate + NADH + H+
   enzyme: succinate-semialdehyde dehydrogenase [NAD(P)+] (EC 1.2.1.16) [Saccharomyces cerevisiae S288C UGA2; Escherichia coli K-12 sad]; aminobutyraldehyde dehydrogenase (EC 1.2.1.19) [Homo sapiens ALDH1A1, ALDH9A1, ALDH2; Mus musculus Aldh1a1, Aldh9a1, Aldh2; Escherichia coli K-12 patD, puuC; Arabidopsis thaliana ALDH10A8, ALDH10A9]; glycolaldehyde dehydrogenase (EC 1.2.1.21) [Escherichia coli K-12 aldA]; succinate-semialdehyde dehydrogenase (NAD+) (EC 1.2.1.24) [Homo sapiens ALDH2, ALDH5A1; Mus musculus Aldh2, Aldh5a1; Escherichia coli K-12 puuC; Arabidopsis thaliana ALDH5F1]; 2,5-dioxovalerate dehydrogenase (EC 1.2.1.26) [Bacillus subtilis subsp. subtilis str. 168 gucD]; aldehyde dehydrogenase (NAD+) (EC 1.2.1.3) [Homo sapiens ALDH1A1, ALDH1B1, ALDH3A2, ALDH3B2, ALDH7A1, ALDH9A1, ALDH2; Mus musculus Aldh1a1, Aldh1a7, Aldh1b1, Aldh3a2, Aldh3b2, Aldh3b3, Aldh7a1, Aldh9a1, Aldh2; Saccharomyces cerevisiae S288C ALD2, ALD3, HFD1; Arabidopsis thaliana ALDH22A1, ALDH2B4, ALDH2B7, ALDH2C4, ALDH3F1, ALDH3H1, ALDH3I1, ALDH7B4; Bacillus subtilis subsp. subtilis str. 168 ywdH, aldX, dhaS, aldY]; succinate-semialdehyde dehydrogenase (NADP+) (EC 1.2.1.79) [Escherichia coli K-12 gabD; Bacillus subtilis subsp. subtilis str. 168 gabD]; L-glutamate gamma-semialdehyde dehydrogenase (EC 1.2.1.88) [Homo sapiens ALDH4A1; Mus musculus Aldh4a1; Saccharomyces cerevisiae S288C PUT2; Escherichia coli K-12 putA; Arabidopsis thaliana ALDH12A1; Bacillus subtilis subsp. subtilis str. 168 putC, rocA]
   note: NADP+ (ec 1.2.1.16, see R00714); natural substrates
   ids: KEGG R00713; MetaCyc RXN0-5293_WOP,SUCCINATE-SEMIALDEHYDE-DEHYDROGENASE-RXN; SABIO-RK 1085; BRENDA BR29388_WOP
Gene names in square brackets are Swiss-Prot proteins with that EC number.